Carbon Tetrachloride (part 5 of 15)
Mus musculus, Comparative Toxicogenomics Database, MeSH D002251

- [Verteporfin co-treated with calcipotriene] inhibits the reaction [Carbon Tetrachloride results in increased expression of CDC20 mRNA] (PMID 38992766)
- Verteporfin inhibits the reaction [Carbon Tetrachloride results in increased expression of CDC20 mRNA] (PMID 38992766)
- calcipotriene promotes the reaction [Carbon Tetrachloride results in increased expression of CDC6 mRNA] (PMID 38992766)
- Verteporfin inhibits the reaction [calcipotriene promotes the reaction [Carbon Tetrachloride results in increased expression of CDC6 mRNA]] (PMID 38992766)
- Verteporfin inhibits the reaction [Carbon Tetrachloride results in increased expression of CDC6 mRNA] (PMID 38992766)
- MICAL2 mRNA promotes the reaction [Carbon Tetrachloride results in decreased expression of CDH1 protein] (PMID 32659284)
- MIR203 mRNA inhibits the reaction [Carbon Tetrachloride results in decreased expression of CDH1 protein] (PMID 32659284)
- SHC1 protein promotes the reaction [Carbon Tetrachloride results in decreased expression of CDH1 protein] (PMID 32659284)
- MICAL2 mRNA promotes the reaction [Carbon Tetrachloride results in increased expression of CDH2 protein] (PMID 32659284)
- SHC1 protein promotes the reaction [Carbon Tetrachloride results in increased expression of CDH2 protein] (PMID 32659284)
- [Carbon Tetrachloride co-treated with Ethanol] results in increased expression of CDK1 mRNA (PMID 30517762)
- CDKN1A protein affects the reaction [Carbon Tetrachloride results in decreased expression of CYP2E1 mRNA] (PMID 12759355)
- CDKN1A protein affects the reaction [Carbon Tetrachloride results in increased phosphorylation of RB1 protein] (PMID 12759355)
- CDKN1B protein affects the reaction [Carbon Tetrachloride results in increased expression of CDKN1A protein] (PMID 12759355)
- [HTS 466284 co-treated with Carbon Tetrachloride] results in increased expression of CDKN1A protein (PMID 25566828)
- HTS 466284 inhibits the reaction [Carbon Tetrachloride results in increased expression of CDKN1A mRNA] (PMID 25566828)
- [Carbon Tetrachloride co-treated with Diethylnitrosamine] results in increased expression of CDKN2A mRNA (PMID 23288052)
- [PANX1 protein co-treated with Carbon Tetrachloride] affects the expression of CEACAM1 mRNA (PMID 29987408)
- Dinoprostone inhibits the reaction [PTGS1 gene mutant form promotes the reaction [Carbon Tetrachloride results in decreased expression of CEBPA protein]] (PMID 25432964)
- epigallocatechin gallate inhibits the reaction [Carbon Tetrachloride results in decreased expression of CEBPA protein] (PMID 20438794)
- PTGS1 gene mutant form promotes the reaction [Carbon Tetrachloride results in decreased expression of CEBPA protein] (PMID 25432964)
- SC 560 promotes the reaction [Carbon Tetrachloride results in decreased expression of CEBPA protein] (PMID 25432964)
- CEBPB protein inhibits the reaction [Carbon Tetrachloride results in increased secretion of and results in increased activity of GPT protein] (PMID 15721291)
- PLG gene mutant form promotes the reaction [Carbon Tetrachloride results in increased expression of CELA1 mRNA] (PMID 16006527)
- PLG gene mutant form promotes the reaction [Carbon Tetrachloride results in increased expression of CELA2A mRNA] (PMID 16006527)
- [PANX1 protein co-treated with Carbon Tetrachloride] affects the expression of CES3B mRNA (PMID 29987408)
- [Carbon Tetrachloride co-treated with Ethanol] results in increased expression of CFTR mRNA (PMID 30517762)
- [Carbon Tetrachloride co-treated with Ethanol] results in increased expression of CHIL3 mRNA (PMID 30517762)
- PLG gene mutant form promotes the reaction [Carbon Tetrachloride results in increased expression of CHIL3 mRNA] (PMID 16006527)
- Carbon Tetrachloride promotes the reaction [JUN protein binds to CHKA promoter] (PMID 17728180)
- NFE2L2 protein affects the reaction [Carbon Tetrachloride results in increased expression of CHRM3 protein] (PMID 32234387)
- Carbon Tetrachloride affects the reaction [NFE2L2 protein affects the expression of CHRM4 protein] (PMID 32234387)
- [Carbon Tetrachloride co-treated with Ethanol] results in increased expression of CLEC12A mRNA (PMID 30517762)
- [Carbon Tetrachloride co-treated with Ethanol] results in increased expression of CLEC4N mRNA (PMID 30517762)
- [Carbon Tetrachloride co-treated with Ethanol] results in increased expression of CLEC5A mRNA (PMID 30517762)
- [Carbon Tetrachloride co-treated with Ethanol] results in increased expression of CLEC7A mRNA (PMID 30517762)
- PANX1 protein affects the reaction [Carbon Tetrachloride results in increased expression of CLEC7A mRNA] (PMID 29987408)
- [PANX1 protein co-treated with Carbon Tetrachloride] affects the expression of CMAH mRNA (PMID 29987408)
- calcipotriene promotes the reaction [Carbon Tetrachloride results in increased expression of CNN2 mRNA] (PMID 38992766)
- Verteporfin inhibits the reaction [calcipotriene promotes the reaction [Carbon Tetrachloride results in increased expression of CNN2 mRNA]] (PMID 38992766)
- Verteporfin inhibits the reaction [Carbon Tetrachloride results in increased expression of CNN2 mRNA] (PMID 38992766)
- CNR1 protein affects the reaction [Carbon Tetrachloride results in increased expression of IL6 mRNA] (PMID 29033935)
- CNR1 protein affects the reaction [Carbon Tetrachloride results in increased expression of NOS2 mRNA] (PMID 29033935)
- CNR1 protein affects the reaction [Carbon Tetrachloride results in increased expression of NOS2 protein] (PMID 29033935)
- CNR1 protein affects the reaction [Carbon Tetrachloride results in increased expression of TNF mRNA] (PMID 29033935)
- CNR1 protein affects the reaction [Carbon Tetrachloride results in increased expression of TNF protein] (PMID 29033935)
- CNR2 gene mutant form results in increased susceptibility to Carbon Tetrachloride (PMID 15765409)
- 2-cyano-3,12-dioxooleana-1,9(11)-dien-28-oic acid ethyl amide inhibits the reaction [Carbon Tetrachloride results in increased expression of COL1A1 mRNA] (PMID 26443840)
- 2-cyano-3,12-dioxooleana-1,9(11)-dien-28-oic acid ethyl amide inhibits the reaction [Carbon Tetrachloride results in increased expression of COL1A1 protein] (PMID 26443840)
- 5-(3-(4-(4-benzylpiperazin-1-yl)-N-(4-phenylthiazol-2-yl))propanamide inhibits the reaction [Carbon Tetrachloride results in increased expression of COL1A1 protein] (PMID 35101388)
- alisol B 23-acetate inhibits the reaction [Carbon Tetrachloride results in increased expression of COL1A1 mRNA] (PMID 37573684)
- alisol B 23-acetate inhibits the reaction [Carbon Tetrachloride results in increased expression of COL1A1 protein] (PMID 37573684)
- alisol B inhibits the reaction [[Dietary Fats co-treated with Carbon Tetrachloride] results in increased expression of COL1A1 protein] (PMID 35745142)
- Bezafibrate inhibits the reaction [Carbon Tetrachloride results in increased expression of COL1A1 mRNA] (PMID 40024562)
- [calcipotriene co-treated with Verteporfin] inhibits the reaction [Carbon Tetrachloride results in increased expression of COL1A1 mRNA] (PMID 38992766)
- calcipotriene promotes the reaction [Carbon Tetrachloride results in increased expression of COL1A1 mRNA] (PMID 38992766)
- [Carbon Tetrachloride co-treated with Cadmium] results in increased expression of COL1A1 mRNA (PMID 33866181)
- Carbon Tetrachloride deficiency inhibits the reaction [Carbon Tetrachloride results in increased expression of COL1A1 mRNA] (PMID 27396813)
- Carbon Tetrachloride deficiency inhibits the reaction [Carbon Tetrachloride results in increased expression of COL1A1 protein] (PMID 27396813)
- Colchicine inhibits the reaction [Carbon Tetrachloride results in increased expression of COL1A1 mRNA] (PMID 37573684)
- cryptotanshinone inhibits the reaction [Carbon Tetrachloride results in increased expression of COL1A1 protein] (PMID 38936533)
- cucurbitacin B inhibits the reaction [Carbon Tetrachloride results in increased expression of COL1A1 mRNA] (PMID 29250925)
- CXCL1 protein promotes the reaction [Carbon Tetrachloride results in increased expression of COL1A1 mRNA] (PMID 16118408)
- [Dietary Fats co-treated with Carbon Tetrachloride] results in increased expression of COL1A1 protein (PMID 35745142)
- epigallocatechin gallate inhibits the reaction [Carbon Tetrachloride results in increased expression of COL1A1 mRNA] (PMID 20438794)
- ESRRG protein affects the reaction [Carbon Tetrachloride results in increased expression of COL1A1 mRNA] (PMID 34191077)
- F2R protein affects the reaction [Carbon Tetrachloride results in increased expression of COL1A1 mRNA] (PMID 17962354)
- FRMD6-AS1 protein promotes the reaction [Carbon Tetrachloride results in increased expression of COL1A1 protein] (PMID 38558500)
- fuzheng huayu inhibits the reaction [Carbon Tetrachloride results in increased expression of COL1A1 mRNA] (PMID 38042390)
- GANT 61 inhibits the reaction [Carbon Tetrachloride results in increased expression of COL1A1 mRNA] (PMID 31816328)
- [GJB1 protein affects the susceptibility to Carbon Tetrachloride] which affects the expression of COL1A1 mRNA (PMID 27268753)
- GSK5182 inhibits the reaction [Carbon Tetrachloride results in increased expression of COL1A1 mRNA] (PMID 34191077)
- HAS3 protein affects the reaction [Carbon Tetrachloride results in increased expression of COL1A1 mRNA] (PMID 27042213)
- hemistepsin inhibits the reaction [Carbon Tetrachloride results in increased expression of COL1A1 mRNA] (PMID 31830547)
- HIF1A protein affects the reaction [Carbon Tetrachloride results in increased expression of COL1A1 mRNA] (PMID 24639359)
- HTS 466284 promotes the reaction [Carbon Tetrachloride results in increased expression of COL1A1 mRNA] (PMID 25566828)
- IL10 protein inhibits the reaction [Carbon Tetrachloride results in increased expression of COL1A1 mRNA] (PMID 16539848)
- Ivermectin inhibits the reaction [Carbon Tetrachloride results in increased expression of COL1A1 mRNA] (PMID 36555680)
- Ivermectin inhibits the reaction [Carbon Tetrachloride results in increased expression of COL1A1 protein] (PMID 36555680)
- (+)-JQ1 compound inhibits the reaction [Carbon Tetrachloride results in increased expression of COL1A1 mRNA] (PMID 26644586)
- LEP protein promotes the reaction [Carbon Tetrachloride results in increased expression of COL1A1 mRNA] (PMID 11481614)
- lycorine inhibits the reaction [Carbon Tetrachloride results in increased expression of COL1A1 mRNA] (PMID 38925513)
- MGAT5 protein affects the reaction [Carbon Tetrachloride results in increased expression of COL1A1 mRNA] (PMID 23798564)
- MICAL2 mRNA promotes the reaction [Carbon Tetrachloride results in increased expression of COL1A1 protein] (PMID 32659284)
- MIR203 mRNA inhibits the reaction [Carbon Tetrachloride results in increased expression of COL1A1 protein] (PMID 32659284)
- NAMPT protein affects the reaction [Carbon Tetrachloride affects the expression of COL1A1 mRNA] (PMID 34752167)
- NFE2L2 protein promotes the reaction [tetramethylpyrazine inhibits the reaction [Carbon Tetrachloride results in increased expression of COL1A1 mRNA]] (PMID 27477297)
- NFE2L2 protein promotes the reaction [tetramethylpyrazine inhibits the reaction [Carbon Tetrachloride results in increased expression of COL1A1 protein]] (PMID 27477297)
- Nicotine promotes the reaction [Carbon Tetrachloride results in increased expression of COL1A1 mRNA] (PMID 33640489)
- Nicotine promotes the reaction [Carbon Tetrachloride results in increased expression of COL1A1 protein] (PMID 33640489)
- N-(oxo-5,6-dihydrophenanthridin-2-yl)-N,N-dimethylacetamide hydrochloride inhibits the reaction [Carbon Tetrachloride results in increased expression of COL1A1 mRNA] (PMID 27318789)
- NPLC 0393 inhibits the reaction [Carbon Tetrachloride results in increased expression of COL1A1 mRNA] (PMID 21151953)
- PANX1 protein affects the reaction [Carbon Tetrachloride results in increased expression of COL1A1 mRNA] (PMID 29987408)
- PPIC protein affects the reaction [Carbon Tetrachloride results in increased expression of COL1A1 protein] (PMID 34224798)
- pregna-4,17-diene-3,16-dione inhibits the reaction [alisol B 23-acetate inhibits the reaction [Carbon Tetrachloride results in increased expression of COL1A1 protein]] (PMID 37573684)
- puerarin inhibits the reaction [Carbon Tetrachloride results in increased expression of COL1A1 mRNA] (PMID 27318789)
- Quercetin inhibits the reaction [Carbon Tetrachloride results in increased expression of COL1A1 mRNA] (PMID 27601294)
- RDH13 protein promotes the reaction [Carbon Tetrachloride results in increased expression of COL1A1 mRNA] (PMID 27865848)
- Reserpine inhibits the reaction [Carbon Tetrachloride results in increased expression of COL1A1 mRNA] (PMID 39800144)
- SHC1 protein promotes the reaction [Carbon Tetrachloride results in increased expression of COL1A1 protein] (PMID 32659284)
- Silymarin inhibits the reaction [Carbon Tetrachloride results in increased expression of COL1A1 mRNA] (PMID 29250925, 32956689, 39800144)
- Sirolimus inhibits the reaction [Carbon Tetrachloride results in increased expression of COL1A1 protein] (PMID 35405287)
- stattic inhibits the reaction [Carbon Tetrachloride results in increased expression of COL1A1 protein] (PMID 38936533)
- STF 083010 inhibits the reaction [Carbon Tetrachloride results in increased expression of COL1A1 mRNA] (PMID 30538632)
- Tetrachlorodibenzodioxin promotes the reaction [Carbon Tetrachloride results in increased expression of COL1A1 mRNA] (PMID 27693115)
- tetramethylpyrazine inhibits the reaction [Carbon Tetrachloride results in increased expression of COL1A1 mRNA] (PMID 27477297)
- tetramethylpyrazine inhibits the reaction [Carbon Tetrachloride results in increased expression of COL1A1 protein] (PMID 27477297)
- tianhuang inhibits the reaction [Carbon Tetrachloride results in increased expression of COL1A1 mRNA] (PMID 38042390)
- TUG1 protein affects the reaction [Carbon Tetrachloride results in increased expression of COL1A1 mRNA] (PMID 37582412)
- Ursolic Acid inhibits the reaction [Carbon Tetrachloride results in increased expression of COL1A1 mRNA] (PMID 39500482)
- Ursolic Acid inhibits the reaction [Carbon Tetrachloride results in increased expression of COL1A1 protein] (PMID 39500482)
- Verteporfin inhibits the reaction [calcipotriene promotes the reaction [Carbon Tetrachloride results in increased expression of COL1A1 mRNA]] (PMID 38992766)
- Verteporfin inhibits the reaction [Carbon Tetrachloride results in increased expression of COL1A1 mRNA] (PMID 38992766)
- Vildagliptin inhibits the reaction [Carbon Tetrachloride results in increased expression of COL1A1 mRNA] (PMID 32956689)
- Vitamin D inhibits the reaction [Carbon Tetrachloride results in increased expression of COL1A1 mRNA] (PMID 33309619)
- VWF gene mutant form inhibits the reaction [Carbon Tetrachloride results in increased expression of COL1A1 mRNA] (PMID 28527913)
- 1-trifluoromethoxyphenyl-3-(1-propionylpiperidine-4-yl)urea inhibits the reaction [Carbon Tetrachloride results in increased expression of COL1A2 mRNA] (PMID 25827057)
- [Carbon Tetrachloride co-treated with Ethanol] results in increased expression of COL1A2 mRNA (PMID 30517762)
- [Chlordecone co-treated with Carbon Tetrachloride] results in increased expression of COL1A2 mRNA (PMID 26853152)
- CXCL14 mRNA promotes the reaction [Carbon Tetrachloride results in increased expression of COL1A2 protein] (PMID 33069761)
- CYBB gene mutant form inhibits the reaction [Carbon Tetrachloride results in increased expression of COL1A2 mRNA] (PMID 17105591)
- GPR137B-PS mRNA promotes the reaction [Carbon Tetrachloride results in increased expression of COL1A2 protein] (PMID 33069761)
- HAS3 protein affects the reaction [Carbon Tetrachloride results in increased expression of COL1A2 mRNA] (PMID 27042213)
- HGF protein inhibits the reaction [Carbon Tetrachloride results in increased expression of COL1A2 mRNA] (PMID 18395096)
- IFNA1 protein inhibits the reaction [Carbon Tetrachloride results in increased expression of COL1A2 mRNA] (PMID 14512876)
- S-Adenosylmethionine inhibits the reaction [Carbon Tetrachloride results in increased expression of COL1A2 mRNA] (PMID 15983038)
- STF 083010 inhibits the reaction [Carbon Tetrachloride results in increased expression of COL1A2 mRNA] (PMID 30538632)
- Tretinoin inhibits the reaction [Carbon Tetrachloride results in increased expression of COL1A2 mRNA] (PMID 17011172)
- YBX1 protein inhibits the reaction [Carbon Tetrachloride results in increased expression of COL1A2 mRNA] (PMID 16012952)
- 1-trifluoromethoxyphenyl-3-(1-propionylpiperidine-4-yl)urea inhibits the reaction [Carbon Tetrachloride results in increased expression of COL3A1 mRNA] (PMID 25827057)
- alisol B 23-acetate inhibits the reaction [Carbon Tetrachloride results in increased expression of and results in increased secretion of COL3A1 protein] (PMID 37573684)
- alisol B 23-acetate inhibits the reaction [Carbon Tetrachloride results in increased expression of COL3A1 mRNA] (PMID 37573684)
- Anthocyanins inhibits the reaction [Carbon Tetrachloride results in increased expression of COL3A1 protein] (PMID 30056145)
- Carbon Tetrachloride results in increased expression of and results in increased secretion of COL3A1 protein (PMID 37573684)
- Colchicine inhibits the reaction [Carbon Tetrachloride results in increased expression of and results in increased secretion of COL3A1 protein] (PMID 37573684)
- Colchicine inhibits the reaction [Carbon Tetrachloride results in increased expression of COL3A1 mRNA] (PMID 37573684)
- CXCL14 mRNA promotes the reaction [Carbon Tetrachloride results in increased expression of COL3A1 protein] (PMID 33069761)
- GPR137B-PS mRNA promotes the reaction [Carbon Tetrachloride results in increased expression of COL3A1 protein] (PMID 33069761)
- NFE2L2 protein promotes the reaction [tetramethylpyrazine inhibits the reaction [Carbon Tetrachloride results in increased expression of COL3A1 protein]] (PMID 27477297)
- PPIC protein affects the reaction [Carbon Tetrachloride results in increased expression of COL3A1 protein] (PMID 34224798)
- pregna-4,17-diene-3,16-dione inhibits the reaction [alisol B 23-acetate inhibits the reaction [Carbon Tetrachloride results in increased expression of and results in increased secretion of COL3A1 protein]] (PMID 37573684)
- tetramethylpyrazine inhibits the reaction [Carbon Tetrachloride results in increased expression of COL3A1 protein] (PMID 27477297)
- alisol B inhibits the reaction [[Dietary Fats co-treated with Carbon Tetrachloride] results in increased expression of COL4A1 protein] (PMID 35745142)
- [Dietary Fats co-treated with Carbon Tetrachloride] results in increased expression of COL4A1 protein (PMID 35745142)
- alisol B inhibits the reaction [[Dietary Fats co-treated with Carbon Tetrachloride] results in increased expression of COL5A2 protein] (PMID 35745142)
- [Dietary Fats co-treated with Carbon Tetrachloride] results in increased expression of COL5A2 protein (PMID 35745142)
- [PANX1 protein co-treated with Carbon Tetrachloride] affects the expression of COLEC12 mRNA (PMID 29987408)
- [PANX1 protein co-treated with Carbon Tetrachloride] affects the expression of COQ5 mRNA (PMID 29987408)
- Silymarin inhibits the reaction [Carbon Tetrachloride results in increased expression of COX6A2 mRNA] (PMID 22386810)
- Silymarin inhibits the reaction [Carbon Tetrachloride results in increased expression of COX7A1 mRNA] (PMID 22386810)
- Silymarin inhibits the reaction [Carbon Tetrachloride results in increased expression of COX8B mRNA] (PMID 22386810)
- [Carbon Tetrachloride co-treated with Ethanol] results in increased expression of CPE mRNA (PMID 30517762)
- [alisol B co-treated with Dietary Fats co-treated with Carbon Tetrachloride] results in decreased expression of CPT1A mRNA (PMID 35745142)
- [Carbon Tetrachloride co-treated with Ethanol] results in increased expression of CPT1C mRNA (PMID 30517762)
- oxymatrine inhibits the reaction [Carbon Tetrachloride results in increased expression of CREBBP mRNA] (PMID 18395914)
- [PANX1 protein co-treated with Carbon Tetrachloride] affects the expression of CRELD2 mRNA (PMID 29987408)
- [Diethylnitrosamine co-treated with Carbon Tetrachloride] results in increased expression of CRP protein (PMID 38798245)
- [Gemcitabine co-treated with olsalazine] inhibits the reaction [[Diethylnitrosamine co-treated with Carbon Tetrachloride] results in increased expression of CRP protein] (PMID 38798245)
- Gemcitabine inhibits the reaction [[Diethylnitrosamine co-treated with Carbon Tetrachloride] results in increased expression of CRP protein] (PMID 38798245)
- [Carbon Tetrachloride co-treated with Ethanol] results in increased expression of CSF2RB2 mRNA (PMID 30517762)
- PPARD protein affects the reaction [Carbon Tetrachloride results in increased expression of CSF3 mRNA] (PMID 18038451)
- [Carbon Tetrachloride co-treated with Ethanol] results in increased expression of CSTB mRNA (PMID 30517762)
- PLG gene mutant form promotes the reaction [Carbon Tetrachloride results in increased expression of CTDSP2 mRNA] (PMID 16006527)
- [Diethylnitrosamine co-treated with Carbon Tetrachloride] results in decreased expression of CTH mRNA (PMID 29127188)
- Carbon Tetrachloride inhibits the reaction [Nicotine results in decreased expression of CTNNB1 mRNA] (PMID 35411647)
- NFE2L2 protein promotes the reaction [tetramethylpyrazine inhibits the reaction [Carbon Tetrachloride results in increased expression of CTNNB1 protein]] (PMID 27477297)
- Nicotine inhibits the reaction [Carbon Tetrachloride results in decreased expression of CTNNB1 mRNA] (PMID 35411647)
- Nicotine promotes the reaction [Carbon Tetrachloride results in increased expression of CTNNB1 mRNA] (PMID 33640489)
- Nicotine promotes the reaction [Carbon Tetrachloride results in increased expression of CTNNB1 protein] (PMID 33640489)
- tetramethylpyrazine inhibits the reaction [Carbon Tetrachloride results in increased expression of CTNNB1 protein] (PMID 27477297)
- [Carbon Tetrachloride co-treated with Ethanol] results in increased expression of CTSK mRNA (PMID 30517762)
- [Carbon Tetrachloride co-treated with Ethanol] results in increased expression of CTSS mRNA (PMID 30517762)
- [Carbon Tetrachloride co-treated with Ethanol] results in increased expression of CX3CL1 mRNA (PMID 30517762)
- [Carbon Tetrachloride co-treated with Ethanol] results in increased expression of CX3CR1 mRNA (PMID 30517762)
- CXCL1 protein promotes the reaction [Carbon Tetrachloride results in increased expression of CXCL1 mRNA] (PMID 16118408, 16118408)
- CXCL1 protein promotes the reaction [Carbon Tetrachloride results in increased expression of CXCL1 protein] (PMID 16118408)
- ginsan inhibits the reaction [Carbon Tetrachloride results in increased expression of CXCL1 mRNA] (PMID 19913046)
- HAS3 protein affects the reaction [Carbon Tetrachloride results in increased expression of CXCL1 mRNA] (PMID 27042213)
- HAS3 protein affects the reaction [Carbon Tetrachloride results in increased expression of CXCL1 protein] (PMID 27042213)
- HIF1A protein affects the reaction [Carbon Tetrachloride results in increased expression of CXCL1 mRNA] (PMID 24639359)
- Lipids inhibits the reaction [Carbon Tetrachloride results in increased expression of CXCL1 protein] (PMID 25445725)
- obeticholic acid inhibits the reaction [Carbon Tetrachloride results in increased expression of CXCL1 mRNA] (PMID 27865854)
- FOXF1 protein affects the reaction [Carbon Tetrachloride results in increased expression of CXCL10 mRNA] (PMID 12500195)
- HAS3 protein affects the reaction [Carbon Tetrachloride results in increased expression of CXCL10 mRNA] (PMID 27042213)
- HAS3 protein affects the reaction [Carbon Tetrachloride results in increased expression of CXCL10 protein] (PMID 27042213)
- tianhuang inhibits the reaction [Carbon Tetrachloride results in increased expression of CXCL10 mRNA] (PMID 38042390)
- CXCL14 mRNA promotes the reaction [Carbon Tetrachloride results in decreased expression of MIR200A mRNA] (PMID 33069761)
- CXCL14 mRNA promotes the reaction [Carbon Tetrachloride results in increased expression of CXCL14 mRNA] (PMID 33069761)
- GPR137B-PS mRNA promotes the reaction [Carbon Tetrachloride results in increased expression of CXCL14 mRNA] (PMID 33069761)
- [Carbon Tetrachloride co-treated with Ethanol] results in increased expression of CXCL16 mRNA (PMID 30517762)
- Anthocyanins inhibits the reaction [Carbon Tetrachloride results in increased expression of CXCL2] (PMID 30056145)
- HIF1A protein affects the reaction [Carbon Tetrachloride results in increased expression of CXCL2 mRNA] (PMID 24639359)
- obeticholic acid inhibits the reaction [Carbon Tetrachloride results in increased expression of CXCL2 mRNA] (PMID 27865854)
- ginsan inhibits the reaction [Carbon Tetrachloride results in increased expression of CXCL3 mRNA] (PMID 19913046)
- [Carbon Tetrachloride co-treated with Ethanol] results in decreased expression of CXCL9 mRNA (PMID 30517762)
- [Carbon Tetrachloride co-treated with Tamoxifen] affects the expression of CXCR1 mRNA (PMID 29974145)
- 1-trifluoromethoxyphenyl-3-(1-propionylpiperidine-4-yl)urea inhibits the reaction [Carbon Tetrachloride results in increased expression of CXCR4 mRNA] (PMID 25827057)
- [Carbon Tetrachloride co-treated with Ethanol] results in increased expression of CXCR4 mRNA (PMID 30517762)
- PPARD protein affects the reaction [Carbon Tetrachloride results in increased expression of CXCR5 mRNA] (PMID 18038451)
- CYBB gene mutant form inhibits the reaction [Carbon Tetrachloride results in increased expression of TGFB1 mRNA] (PMID 17105591)
- CYBB gene mutant form results in decreased susceptibility to Carbon Tetrachloride (PMID 17105591)
- Ursolic Acid inhibits the reaction [Carbon Tetrachloride results in increased expression of CYBB mRNA] (PMID 39500482)
- Ursolic Acid inhibits the reaction [Carbon Tetrachloride results in increased expression of CYBB protein] (PMID 39500482)
- [Carbon Tetrachloride co-treated with Ethanol] results in increased expression of CYGB mRNA (PMID 30517762)
- IDO2 gene mutant form inhibits the reaction [Carbon Tetrachloride results in increased expression of CYP1A1 mRNA] (PMID 32289347)
- Kynurenine inhibits the reaction [IDO2 gene mutant form inhibits the reaction [Carbon Tetrachloride results in increased expression of CYP1A1 mRNA]] (PMID 32289347)
- AK-1 compound inhibits the reaction [Carbon Tetrachloride results in decreased expression of CYP1A2 mRNA] (PMID 32063085)
- [Carbon Tetrachloride co-treated with Ethanol] results in decreased expression of CYP1A2 mRNA (PMID 30517762)
- CYP2E1 gene mutant form inhibits the reaction [Carbon Tetrachloride results in decreased expression of CYP1A2 mRNA] (PMID 17084009)
- [Carbon Tetrachloride co-treated with Ethanol] results in increased expression of CYP1B1 mRNA (PMID 30517762)
- [Carbon Tetrachloride co-treated with Ethanol] results in decreased expression of CYP27A1 mRNA (PMID 30517762)
- [Carbon Tetrachloride co-treated with Tamoxifen] affects the expression of CYP2B10 mRNA (PMID 29974145)
- NR1I3 gene mutant form inhibits the reaction [Carbon Tetrachloride results in increased expression of CYP2B10 mRNA] (PMID 16273607)
- PPARD protein affects the reaction [Carbon Tetrachloride results in increased expression of CYP2B10 mRNA] (PMID 18038451)
- [Carbon Tetrachloride co-treated with Tamoxifen] affects the expression of CYP2C29 mRNA (PMID 29974145)
- [PANX1 protein co-treated with Carbon Tetrachloride] affects the expression of CYP2C40 mRNA (PMID 29987408)
- [Carbon Tetrachloride co-treated with Ethanol] results in decreased expression of CYP2E1 mRNA (PMID 30517762)
- Carbon Tetrachloride promotes the reaction [Tamoxifen results in decreased expression of CYP2E1 mRNA] (PMID 29974145)
- Carbon Tetrachloride promotes the reaction [Tamoxifen results in decreased expression of CYP2E1 protein] (PMID 29974145)
- Carbon Tetrachloride results in decreased expression of and results in decreased activity of CYP2E1 protein (PMID 15983038)
- Carbon Tetrachloride results in increased expression of and results in increased activity of CYP2E1 protein (PMID 10355542)
